Protein: ARHGAP25 (Rho GTPase activating protein 25)
Species: Homo sapiens
Database: PhosphoSitePlus regulatory sites
Protein type: GAP; GAP, Rac/Rho
UniProt: P42331

Modified sites with a known effect (3):
- S362 phosphorylation: KSKDIPLsPPAQKND | function: activity, inhibited | process: endocytosis, induced | PMID 36190314
- S379 phosphorylation: KAPVARSsVGWDATE | process: endocytosis, induced; cytoskeletal reorganization | PMID 36190314
- S487 phosphorylation: EGHRRTMsQDLRQLS | function: activity, inhibited | PMID 36190314
